tert-butylbicyclophosphorothionate
Musca domestica, Comparative Toxicogenomics Database, MeSH C037476

Interactions in context:
- tert-butylbicyclophosphorothionate affects the reaction [Histamine results in increased activity of HISCL1 protein] (PMID 27139242)
